# APC;SLC;SLC26
Organism: Homo sapiens
Source: Surfaceome, subclasses

Members (8):
- SLC26A1, SLC26A2, SLC26A3, SLC26A4, SLC26A5, SLC26A6, SLC26A8, SLC26A9